A human signalling or metabolic network element (an asterisk marks a variant)

Definition:
FA(cyto) -- CPT1 -> FA(mt) -> RISP+NADH -> NAD

Steps:
1) FA(cyto) (Fatty acid) is converted or moved to FA(mt) (Fatty acid) by CPT1 (CPT1A, CPT1B).
2) FA(mt) leads to RISP+NADH (UQCRFS1+NADH).
3) RISP+NADH leads to NAD (NAD+).

Metabolites:
- Fatty acid (C00162)
- NADH (C00004)
- NAD+ (C00003)

Genes:
- CPT1A; carnitine palmitoyltransferase 1A (GeneID 1374)
- CPT1B; carnitine palmitoyltransferase 1B (GeneID 1375)
- UQCRFS1; ubiquinol-cytochrome c reductase, Rieske iron-sulfur polypeptide 1 (GeneID 7386)

Name of this network: Efferocytosis-induced NAD production
KEGG network element N01777, Homo sapiens
Type: Reference

Network maps:
- Efferocytosis (nt06535)

Pathways:
- Efferocytosis (hsa04148)

References:
- Zhang S et al. Efferocytosis Fuels Requirements of Fatty Acid Oxidation and the Electron Transport Chain to Polarize Macrophages for Tissue Repair. Cell Metab 29:443-456.e5 (2019) doi:10.1016/j.cmet.2018.12.004
- Mehrotra P and Ravichandran KS. Drugging the efferocytosis process: concepts and opportunities. Nat Rev Drug Discov 21:601-620 (2022) doi:10.1038/s41573-022-00470-y
- Trzeciak A et al. First we eat, then we do everything else: The dynamic metabolic regulation of efferocytosis. Cell Metab 33:2126-2141 (2021) doi:10.1016/j.cmet.2021.08.001
